TAX1BP3 (Tax1 (human T-cell leukemia virus type I) binding protein 3)
Signalling relations curated in SPIKE. Organism: Homo sapiens.

Upstream: NF-Y activates (+) TAX1BP3 by transcription regulation [Testa 2005, PMID 15647281]
Interacts with: TCEA2 (IP) [PMID 16169070]